CSN1S1 (Homo sapiens): relations recorded in Comparative Toxicogenomics Database

CSN1S1 is affected by 2-palmitoylglycerol [PMID 37199045]; 4,4'-sulfonyldiphenol [PMID 31601247]; 5-azacytidine [PMID 20823114]; S-(1,2-dichlorovinyl)-L-cysteine [PMID 35811015]; aflatoxin B1 [PMID 30157460]; benzo[a]pyrene [PMID 27901495]; disodium selenite [PMID 18175754]; fulvestrant [PMID 31601247]; lipopolysaccharide [PMID 35811015]; nickel atom [PMID 24768652].